A pathway in Canis familiaris.

Steps of the pathway (the order is not curated; it follows the arrows of the diagram):
1. FASLG -- (FADD, CASP10, DAXX, FAF1, FAS)
2. Stress leads to ROS (dashed line)
3. CYCS leads to (APAF1, CASP9)
4. (APAF1, CASP9) leads to CASP3
5. CASP3 -- [Apoptosis] + Proteasome
6. CASP3 leads to CASP6
7. CASP3 leads to PAK1
8. CASP3 leads to PARP1 + RB1 + SPTAN1 + PRKDC + DFFA + ARHGDIB
9. CASP6 leads to (LMNB1, LMNB2, LMNA)
10. (IL1A, TNF) leads to MAPKAPK2 (promoted by Stress; dashed line)
11. DAXX leads to MAP2K4
12. MAP2K4 leads to MAPK8 (also taking part, side not shown in the drawing: Phosphate)
13. MAPK8 leads to JUN (also taking part, side not shown in the drawing: Phosphate)
14. DAXX leads to (FADD, CASP10, DAXX, FAF1, FAS)
15. FAF1 leads to (FADD, CASP10, DAXX, FAF1, FAS) (inhibited by FAP1)
16. CASP8 leads to CASP8 (inhibited by FAP1, CFLAR)
17. CASP8 leads to CASP3
18. CASP8 leads to CASP7
19. CASP7 leads to MAP3K1
20. MAP3K1 leads to MAP2K4 (also taking part, side not shown in the drawing: Phosphate)
21. CASP10 leads to CASP7
22. Glutathione inhibits ROS (promoted by HSPB1)
23. CFLAR inhibits FADD
24. HSPB1 leads to HSPB1 (with MAPKAPK2, MAPKAPK3)
25. Ceramide leads to MAP3K7
26. MAP3K7 leads to MAP2K4 (also taking part, side not shown in the drawing: Phosphate)
27. HSPB1 leads to HSPB1
28. HSPB1 leads to HSPB1 + Phosphate
29. HSPB1 leads to Proteasome
30. Proteasome leads to NFK-B Pathway
31. NFK-B Pathway leads to Cell Survival
32. (PAK1, PAK2) leads to MAP3K1 (also taking part, side not shown in the drawing: Phosphate)
33. DFFB leads to DFFB
34. DFFB leads to DNA presentation
35. DNA presentation leads to [Apoptosis]
36. APAF1 leads to APAF1

Gene products (38): SPTAN1, IL1A, FAF1, CASP7, HSPB1, RIPK2, DFFB, PAK1, APAF1, DAXX, MAPKAPK2, CASP8, PARP1, DFFA, ARHGDIB, CYCS, FASLG, FADD, CASP10, RB1, MAPK8, JUN, MAPKAPK3, MAP2K4, CASP6, PAK2, MAP3K7, LMNB1, LMNB2, CASP9, CFLAR, BCL2, MAP3K1, CASP3, TNF, PRKDC, LMNA, FAS

Small molecules: Phosphate (HMDB0001429), Glutathione (HMDB0000125), Ceramide (CAS 104404-17-3)

Pathway name: FAS pathway and stress induction of HSP regulation
Organism: Canis familiaris. WikiPathways WP1138.
This pathway was inferred from Homo sapiens pathway WP314(r45253)] with a 88% conversion rate.
Classified as: FasL mediated signaling pathway; stress response pathway

This pathway describes the Fas induced apoptosis and interplay with Hsp27 in response to stress.

More info: BioCarta.

Linked pathways: Apoptosis
Diagram labels: FAS Pathway; Stress Induction of HSP regulation; Extracellular; Cytoplasm; Mitochondria Pathway; 3x-P; Necrosis; Apoptosome; Cut; Nucleus
Notes on components:
- SPTAN1: Interim Symbol: Spna1 predicted and Name: spectrin alpha 1 (predicted)
- RIPK2: receptor (TNFRSF)-interacting serine-threonine kinase 2
- ARHGDIB: Interim Symbol: Arhgdib predicted and Name: Rho, GDP dissociation inhibitor (GDI) beta (predicted)
References:
- Creagh EM et al. (2000) Heat shock proteins--modulators of apoptosis in tumour cells. Leukemia. PMID 10914538